Pathway: glyoxylate cycle
Organism: Pseudomonas fluorescens (strain Pf0-1)

Class: Carbohydrate metabolism

Sub-pathway: (S)-malate from isocitrate
Step 2 of 2: Malate synthase G, gene glcB (Pfl01_5183), UniProt Q3K5N4, EC 2.3.3.9
  glyoxylate + acetyl-CoA + H2O = (S)-malate + CoA + H(+) [RHEA:18181]
  Cofactors: Mg(2+)
  Location: Cytoplasm
  Evidence for the pathway: by sequence model
